putative long chain acyl-CoA synthase
KEGG ortholog K03822
EC: 6.2.1.-

Functional classification:
* KEGG Orthology (KO) > Brite Hierarchies > Protein families: metabolism > Lipid biosynthesis proteins
* Lipid biosynthesis proteins > Acyl-CoA synthetase > Long/very long chain acyl-CoA synthetase

Genes in model organisms:
* Mycobacterium tuberculosis H37Rv: Rv1683

Cross-references:
* COG: COG0318
